Long-linear-glucans (cpd27427) in ModelSEED biochemistry

Synonyms: a long-linear alpha-D-glucan

MetaCyc Long-linear-glucans

Formed in:
- H2O + Large-branched-glucans <=> Long-linear-glucans (rxn23743, EC 3.2.1.41)
- H2O + Large-branched-glucans <=> 2 Long-linear-glucans (rxn42173, EC 3.2.1.41)
- H2O + Starch <=> Long-linear-glucans (rxn42915)
Consumed in:
- H2O + Long-linear-glucans <=> Short-glucans (rxn23744, EC 3.2.1.1)
- alpha-D-Glucose + Long-linear-glucans <=> 2 Short-glucans (rxn23747, EC 2.4.1.25)
- Phosphate + Long-linear-glucans <=> Glucose-1-phosphate (rxn28262, EC 2.4.1.1)
- H2O + Long-linear-glucans <=> 2 Short-glucans (rxn38364, EC 3.2.1.4)
- H2O + Long-linear-glucans <=> Linear-Malto-Oligosaccharides (rxn46879)
- alpha-D-Glucose + Long-linear-glucans <=> 2 a short 1,4-alpha-D-glucan (rxn57626)